Regulator: hsa-miR-181a-5p
Type: microRNA
Organism: Homo sapiens
Identifier: URS00003DA300_9606

Targets:
hsa-miR-181a-5p (microRNA) represses the expression of PRKCD by post transcriptional regulation. PMID 24183997
hsa-miR-181a-5p (microRNA) represses the expression of RGS16 by post transcriptional regulation. PMID 26013170